A 182086
organism not stated, Comparative Toxicogenomics Database, MeSH C467893

Interactions in context:
- A 182086 binds to and results in decreased activity of EDNRA protein (PMID 12875994)
- A 182086 binds to and results in decreased activity of EDNRB protein (PMID 12875994)
